Rs1 (MGI:MGI:1336189)
Organism: Mus musculus
Type: Gene Ontology causal activity model

Annotated activities:
- Rs1 acts causally upstream of or within obsolete adaptation of rhodopsin mediated signaling (occurs in retina layer) [mutant phenotype: PMID 15326152]
- Rs1 acts causally upstream of or within retina layer formation (results in formation of anatomical entity retina layer) [mutant phenotype: PMID 11983912]
- Rs1 has not phosphatidylcholine binding [direct assay: PMID 17325137]
- Rs1 has not phosphatidylethanolamine binding [direct assay: PMID 17325137]
- Rs1 has phosphatidylinositol-3,4,5-trisphosphate binding [direct assay: PMID 17325137]
- Rs1 has phosphatidylinositol-3,4-bisphosphate binding [direct assay: PMID 17325137]
- Rs1 has phosphatidylinositol-3,5-bisphosphate binding [direct assay: PMID 17325137]
- Rs1 has phosphatidylinositol-3-phosphate binding [direct assay: PMID 17325137]
- Rs1 has phosphatidylinositol-4,5-bisphosphate binding [direct assay: PMID 17325137]
- Rs1 has phosphatidylinositol-4-phosphate binding [direct assay: PMID 17325137]
- Rs1 has phosphatidylinositol-5-phosphate binding [direct assay: PMID 17325137]
- Rs1 has phosphatidylserine binding [direct assay: PMID 17325137]
Other statements:
- Rs1 (located in external side of plasma membrane) [direct assay: PMID 17325137]
- Rs1 (located in extracellular region (part of retina layer)) [direct assay: PMID 12853421]